A biochemical reaction

Equation:
Phenyllactate + NADP+ <=> Phenylpyruvate + NADPH + H+

Compounds:
- NADPH (C00005, C21H30N7O17P3)
- NADP+ (C00006, C21H29N7O17P3)
- H+ (C00080, H)
- Phenylpyruvate (C00166, C9H8O3)
- Phenyllactate (C05607, C9H10O3)

Substrate-product pairs:
- NADPH / NADP+ (RC00001)
- Phenylpyruvate / Phenyllactate (RC00031)

Pathways:
- Phenylalanine metabolism (map00360)
- Tropane, piperidine and pyridine alkaloid biosynthesis (map00960)
- Metabolic pathways (map01100)
- Biosynthesis of secondary metabolites (map01110)

Name of this reaction: phenyllactate:NADP+ oxidoreductase
KEGG reaction R01371

Enzymes:
- hydroxyphenylpyruvate reductase (EC 1.1.1.237)

Orthologs:
- hydroxycarboxylate dehydrogenase B (hcxB, K13574): E. coli hcxB
- hydroxyphenylpyruvate reductase (HPPR, K18606)

Comment:
- NAD+ (see R01370)
